MNXR150943: geranylgeranyl-diphosphate diphosphate-lyase [(R)-nephthenol-forming]

Reaction: diphosphate + (R)-nephthenol = (2E,6E,10E)-geranylgeranyl diphosphate + H2O
Mass and charge balanced.
EC numbers: 4.2.3.149 (nephthenol synthase)

The same reaction in each source database:
- KEGG R10897 (geranylgeranyl-diphosphate diphosphate-lyase [(R)-nephthenol-forming]): Geranylgeranyl diphosphate + H2O <=> (R)-Nephthenol + Diphosphate
- Rhea 42992: (2E,6E,10E)-geranylgeranyl diphosphate + H2O = (R)-nephthenol + diphosphate
